Rad21: innate immunity interactions
Curated in InnateDB. Organism: Mus musculus.

- Eed interacts with Rad21 (physical association). coimmunoprecipitation, stem cell, embryo, PMID 24457600; affinity chromatography technology, PMID 24457600
- Rad21 interacts with Ifng (physical association; Ifng dna). chromatin immunoprecipitation assays, T cell, PMID 19818655